NOL4L (Homo sapiens): relations recorded in Comparative Toxicogenomics Database
Gene-to-gene relations here were derived automatically, often by joining two papers through a shared chemical. They need not mean that one gene acts on the other.

NOL4L has its expression controlled by TGFB1 [PMID 30165855].
NOL4L is affected by 17beta-estradiol [PMID 30165855]; 2,3,7,8-tetrachlorodibenzodioxine [PMID 26238291, 33387578]; Aflatoxin B2 alpha [PMID 30157460]; Delta(9)-tetrahydrocannabinol [PMID 29691375]; FR900359 [PMID 37730182]; N(alpha)-methyl-L-tryptophan [PMID 31054353]; Vincristine [PMID 23649840]; aflatoxin B1 [PMID 22100608, 27153756, 30157460]; aldehyde [PMID 25014914]; all-trans-retinoic acid [PMID 23724009]; aristolochic acid A [PMID 33212167]; benzo[a]pyrene [PMID 21871943, 26238291, 30157460, 32234424]; benzo[a]pyrene diol epoxide I [PMID 26238291]; benzo[e]pyrene [PMID 30157460]; bisphenol A [PMID 31601247]; butanal [PMID 26079696]; cadmium atom [PMID 35301059]; caffeine [PMID 35688186]; calcitriol [PMID 21592394]; carbamazepine [PMID 25979313]; cisplatin [PMID 27392435]; copper(II) sulfate [PMID 19549813]; coumarin [PMID 35688186]; dicrotophos [PMID 28302478]; doxorubicin [PMID 29803840].
NOL4L is affected by ethyl methanesulfonate [PMID 23649840]; fulvestrant [PMID 31601247]; methapyrilene [PMID 30157460]; methylarsonous acid [PMID 23487506]; methylmercury chloride [PMID 28001369]; nickel sulfate [PMID 22714537]; paracetamol [PMID 21420995, 33387578]; pentanal [PMID 26079696]; silicon dioxide [PMID 25895662]; sunitinib [PMID 31533062]; testosterone [PMID 21592394]; trichostatin A [PMID 24935251]; urethane [PMID 28818685]; valproic acid [PMID 24935251, 25979313, 28001369, 29154799].